A KEGG ortholog group

## Reactions catalysed
- Long-chain acyl-CoA + H2O <=> Long-chain fatty acid + CoA (R09450)

## Pathways
- Fatty acid elongation (map00062)
- Metabolic pathways (map01100)

## Functional classification
- Enzymes > 3. Hydrolases > 3.1  Acting on ester bonds > 3.1.2  Thioester hydrolases > 3.1.2.2  palmitoyl-CoA hydrolase

This ortholog is acyl-coenzyme A thioesterase MBLAC2.
KEGG ortholog K28199
Symbol: MBLAC2
EC: 3.1.2.2

## Genes in model organisms
- Homo sapiens (human): MBLAC2
- Mus musculus (house mouse): Mblac2
- Rattus norvegicus (rat): Mblac2
- Danio rerio (zebrafish): mblac2

## Cross-references
- GO: 0052816

## References
- Malgapo MIP et al. Metallo-beta-lactamase domain-containing protein 2 is S-palmitoylated and exhibits acyl-CoA hydrolase activity. J Biol Chem 296:100106 (2021) PMID:33219126
- Diene SM et al. Human metallo-beta-lactamase enzymes degrade penicillin. Sci Rep 9:12173 (2019) PMID:31434986
